iodixanol
Rattus norvegicus, Comparative Toxicogenomics Database, MeSH C044834

Iodixanol results in increased expression of mRNA:
- Havcr1, Hmox1 (PMID 19104440)

Iodixanol results in increased expression of protein:
- Edn1 (PMID 21354280)

Iodixanol results in decreased expression of protein:
- Nos2 (PMID 21354280)

Interactions in context:
- [Drinking Water deficiency co-treated with Furosemide co-treated with iodixanol] results in decreased expression of GCLM mRNA (PMID 29860548)
- [Drinking Water deficiency co-treated with Furosemide co-treated with iodixanol] results in increased expression of HMGB1 protein (PMID 29860548)
- [Drinking Water deficiency co-treated with Furosemide co-treated with iodixanol] results in increased expression of HMOX1 mRNA (PMID 29860548)
- [Drinking Water deficiency co-treated with Furosemide co-treated with iodixanol] results in increased expression of PINK1 protein (PMID 29860548)
- [Drinking Water deficiency co-treated with Furosemide co-treated with iodixanol] results in increased expression of PRKN protein (PMID 29860548)
- iodixanol inhibits the reaction [[Drinking Water deficiency co-treated with Furosemide] results in increased expression of SQSTM1 protein] (PMID 29860548)

Effects on cell and tissue processes:
- [Drinking Water deficiency co-treated with Furosemide co-treated with iodixanol] results in increased apoptotic process, in Kidney Tubules (PMID 29860548)
- [Drinking Water deficiency co-treated with Furosemide co-treated with iodixanol] results in increased autophagosome organization, in Kidney Tubules, Epithelial Cells (PMID 29860548)
- iodixanol promotes the reaction [[Drinking Water deficiency co-treated with Furosemide] results in increased autophagy of mitochondrion], in Kidney Tubules (PMID 29860548)
- [Drinking Water deficiency co-treated with Furosemide co-treated with iodixanol] results in increased lipid catabolic process, in Kidney (PMID 29860548)
- [Drinking Water deficiency co-treated with Furosemide co-treated with iodixanol] results in increased mitochondrial DNA replication, in Plasma (PMID 29860548)
- iodixanol promotes the reaction [[Drinking Water deficiency co-treated with Furosemide] results in decreased superoxide dismutase activity], in Kidney (PMID 29860548)
